Reaction catalysed:
- a (2S,3R)-flavan-3-ol + 2 NADP(+) = an anthocyanidin with a 3-hydroxy group + 2 NADPH + 2 H(+)
- a (2S,3S)-flavan-3-ol + 2 NADP(+) = an anthocyanidin with a 3-hydroxy group + 2 NADPH + 2 H(+)
Rhea reactions: a (2S,3R)-flavan-3-ol + 2 NADP(+) = an anthocyanidin with a 3-hydroxy group + 2 NADPH + 2 H(+) (RHEA:51416); a (2S,3S)-flavan-3-ol + 2 NADP(+) = an anthocyanidin with a 3-hydroxy group + 2 NADPH + 2 H(+) (RHEA:51420)
Pathways recorded on its proteins:
- Secondary metabolite biosynthesis; flavonoid biosynthesis (3)

Swiss-Prot proteins (3 in 1 organisms):
- Vitis vinifera (Grape): ANR (Q7PCC4), ANR (Q5FB34), ANR (D7U6G6)

This is EC 1.3.1.112, anthocyanidin reductase [(2S)-flavan-3-ol-forming].
Class: Oxidoreductases (EC 1.-.-.-) > Acting on the CH-CH group of donors (EC 1.3.-.-) > With NAD(+) or NADP(+) as acceptor (EC 1.3.1.-)
Comments:
- The enzyme, characterized from Vitis vinifera (grape), participates in the flavonoid biosynthesis pathway.
- It catalyzes the double reduction of anthocyanidins, producing a mixture of (2S,3S)- and (2S,3R)-flavan-3-ols.
- The enzyme catalyzes sequential hydride transfers to C-2 and C-4, respectively.
- Epimerization at C-3 is achieved by tautomerization that occurs between the two hydride transfers. cf. EC 1.3.1.77.
